Mrm1 (MGI:MGI:2443470)
GO-CAM causal activity model. Organism: Mus musculus.

Other statements:
- Mrm1 (located in mitochondrion) [high throughput direct assay: PMID 18614015]